Grip2 (MGI:MGI:2681173)
Organism: Mus musculus
Type: Gene Ontology causal activity model

Annotated activities:
- Grip2 has glutamate receptor binding [sequence orthology: GO_REF:0000008]
- Grip2 acts causally upstream of or within positive regulation of blood pressure [mutant phenotype: PMID 23117660]
- Grip2 acts causally upstream of or within Notch signaling pathway [direct assay: PMID 23117660]
- Grip2 acts causally upstream of or within artery smooth muscle contraction [mutant phenotype: PMID 23117660]
- Grip2 has protein binding; input Fras1 [physical interaction: PMID 14730302]
Other statements:
- Grip2 (located in cytoplasm) [sequence orthology: GO_REF:0000008]
- Grip2 (located in plasma membrane) [sequence orthology: GO_REF:0000008]